MNXR205009: reaction in the MetaNetX namespace

Reaction: diphosphate (MNXM11) + Heme O (MNXM1582556) = (2E,6E)-farnesyl diphosphate (MNXM1363833) + Protoheme (MNXM1582975) + H2O (WATER)
Mass and charge balanced.
Compounds:
- diphosphate (MNXM11; chebi:33019), HO7P2, charge -3, SMILES [H]OP(=O)([O-])OP(=O)([O-])[O-]
- Heme O (MNXM1582556; vmhM:hemeO), C49H58FeN4O5, charge 0, SMILES C=CC1=C(C)C2=C/C3=C(C(O)CC/C=C(\C)CC/C=C(\C)CCC=C(C)C)C(C)=C(/C=C4\[N-]/C(=C\C5=N/C(=C\C1=N/2)C(C)=C5CCC(=O)O)C(CCC(=O)[O-])=C4C)N3.[Fe+2]
- (2E,6E)-farnesyl diphosphate (MNXM1363833; chebi:175763), C15H25O7P2, charge -3, SMILES CC(C)=CCC/C(C)=C/CC/C(C)=C/COP(=O)([O-])OP(=O)([O-])[O-]
- Protoheme (MNXM1582975; vmhM:pheme), C34H32FeN4O4, charge 0, SMILES C=CC1=C2/C=C3\N=C(/C=C4\N=C(/C=C5[N-]C(=C\C(=C1C)N2)/C(C=C)=C\5C)C(C)=C4CCC(=O)[O-])C(CCC(=O)O)=C3C.[Fe+2]
- H2O (WATER; mnx:WATER), H2O, charge 0, SMILES [H]O[H]

The same reaction in each source database:
- VMH HEMEOS: Water + Protoheme + Farnesyl diphosphate => Diphosphate + Heme O
